Lupanine (cpd07658) in ModelSEED biochemistry

formula C15H25N2O, charge 1, mass 248.0; SMILES O=C1CCC[C@@H]2[C@@H]3C[C@@H](CN12)[C@@H]1CCCC[NH+]1C3; InChIKey JYIJIIVLEOETIQ-ZOBORPQBSA-O

Synonyms: (+)-Lupanine

KEGG C10772; MetaCyc CPD-8917

Formed in:
- Cadaverine <=> Lupanine (rxn12071)
- 17-Oxosparteine <=> Lupanine (rxn15919)
- Aphylline <=> Lupanine (rxn25075)
Consumed in:
- Lupanine => 13-Hydroxylupinine (rxn15920)
- H2O + 2 Cytochrome c3+ + Lupanine <=> 2 Cytochrome c2+ + 17-Hydroxylupanine (rxn16778, EC 1.17.2.2)
- H2O + Lupanine + 2 Cytochromes-C-Oxidized <=> 2 H+ + 17-Hydroxylupanine + 2 Cytochromes-C-Reduced (rxn23228, EC 1.17.2.2)